Canonical and alternative pathways for NFKB activation
Antioxidant and anti-inflammatory effects of zinc. Zinc-dependent NF-κB signaling. Magdalena Jarosz, et al. Inflammopharmacology. 2017;25(1):11-24. PMC5306179, Fig. 1

Canonical and alternative pathways for NF-κB activation. The canonical pathway is dependent on activation of IKKβ and is triggered mainly by proinflammatory cytokines, such as tumor necrosis factor-α (TNFα) and interleukin-1 (IL-1), bacterial lipopolysaccharides (LPS), growth factors, and antigens. Activation of this pathway regulates expression of proinflammatory and cell survival genes. The alternative NF-κB pathway is activated by lymphotoxin β (LTβ), CD40 ligand, and B-cell activating factor (BAFF) and results in the activation of IKKα by the NF-κB-inducing kinase (NIK), followed by phosphorylation of the p100 NF-κB subunit by IKKα. Activation of the alternative pathway regulates genes required for lymphoid organogenesis and B-cell activation

Possible Homo sapiens genes, matched automatically to the figure's text: TNF, DAP, BCR, REL, RELB
